MNXR97902: Endotoxin Synthesis (myristoyl transferase) (glucosediaminyl)

Reaction: KDO(2)-lipid (A) (glucosediaminyl) (MNXM148291) + acyl carrier protein = KDO(2)-lipid IV(A) with laurate (glucosediaminyl) (MNXM148294) + myristoyl-[acyl-carrier protein] (MNXM728548)
Not balanced or not checked.
Compounds:
- KDO(2)-lipid (A) (glucosediaminyl) (MNXM148291; biggM:lipan)
- acyl carrier protein (named as in the source reaction)
- KDO(2)-lipid IV(A) with laurate (glucosediaminyl) (MNXM148294; biggM:kdo2lipid4Ln)
- myristoyl-[acyl-carrier protein] (MNXM728548; chebi:50651), C14H27OS*, charge 0, SMILES [*]SC(=O)CCCCCCCCCCCCC

The same reaction in each source database:
- BiGG EDTXS2N (Endotoxin Synthesis (myristoyl transferase) (glucosediaminyl)): Acyl carrier protein + KDO(2)-lipid (A) (glucosediaminyl) = Myristoyl-ACP (n-C14:0ACP) + KDO(2)-lipid IV(A) with laurate (glucosediaminyl)
